Pathway figure: Alternative pathways of type I IFN induction during M
Paper: Type I interferons in tuberculosis: Foe and occasionally friend. Lúcia Moreira-Teixeira, et al. J Exp Med. 2018 May 7;215(5):1273-1285. PMC5940272, F1
Candidate Homo sapiens genes, from OCR of the figure and alias matching: TLR4, NOD2, CGAS, TBK1, IRF3, IRF5
Candidate Mus musculus genes, from OCR of the figure and alias matching: Tlr4, Nod2, Cgas, Tbk1, Irf3, Irf5

Caption: Alternative pathways of type I IFN induction during M. tuberculosis infection. Recognition of mycobacterial products by a range of cell surface and cytosolic PRR, including TLR4, NOD2, and STING, activates the kinase TBK1 leading to phosphorylation (P) and dimerization of IRF3 or IRF5, which translocates into the nucleus and promotes transcription of type I IFN genes. Release of mycobacterial or mitochondrial DNA in the cytosol activates cGAS, which synthesizes cGAMP. Host-derived cGAMP and/or mycobacterial-derived c-di-AMP activates the STING pathway and the downstream TBK1–IRF3 signaling axis. Peptidoglycan fragments can be sensed by NOD2 in the cytosol, activating the TBK1–IRF5 signaling pathway. Detection of extracellular M. tuberculosis and/or its products by TLR4 triggers TRIF-TBK1-IRF3–dependent induction of type I IFN by certain strains. Mtb, M. tuberculosis; mtDNA, mitochondrial DNA; PGN, peptidoglycan.
